7 reactions in ModelSEED biochemistry, ordered through shared intermediates.

1. unnamed reaction (rxn43399): ATP + L-Serine <=> ADP + H+ + phosphoserine. EC 2.7.1.bm; dG'0 -3.7 +/- 0.1 kcal/mol (eQuilibrator)
2. unnamed reaction (rxn46252): L-Glutamate + phosphoserine => Phosphate + H+ + N-[(2S)-2-amino-2-carboxyethyl]-L-glutamate. EC 2.5.1.140
3. unnamed reaction (rxn42356): H2O + NAD + N-[(2S)-2-amino-2-carboxyethyl]-L-glutamate <=> NADH + 2-Oxoglutarate + H+ + L-2,3-Diaminopropionate. EC 1.5.1.51
4. unnamed reaction (rxn42395): ATP + 2-Oxoglutarate + 2-[(L-alanin-3-ylcarbamoyl)methyl]-3-(2-aminoethylcarbamoyl)-2-hydroxypropanoate <=> PPi + AMP + H+ + staphyloferrin B. EC 6.3.2.ad; dG'0 -8.4 +/- 0.7 kcal/mol (eQuilibrator)
5. unnamed reaction (rxn45007): ATP + L-2,3-Diaminopropionate + 2-[(2-aminoethylcarbamoyl)methyl]-2-hydroxybutanedioate <=> PPi + AMP + 2-[(L-alanin-3-ylcarbamoyl)methyl]-3-(2-aminoethylcarbamoyl)-2-hydroxypropanoate. EC 6.3.2.ac
6. unnamed reaction (rxn45949): H+ + 2-({[(2S)-2-amino-2-carboxyethyl]carbamoyl}methyl)-2-hydroxybutanedioate => CO2 + 2-[(2-aminoethylcarbamoyl)methyl]-2-hydroxybutanedioate. EC 4.1.1.y
7. unnamed reaction (rxn47618): ATP + Citrate + L-2,3-Diaminopropionate <=> PPi + AMP + 2-({[(2S)-2-amino-2-carboxyethyl]carbamoyl}methyl)-2-hydroxybutanedioate. EC 6.3.2.ab

Name of this MetaCyc pathway: staphyloferrin B biosynthesis
Classes: Siderophore Biosynthesis; Secondary Metabolite Biosynthesis